Elf4: innate immunity interactions
Curated in InnateDB. Organism: Mus musculus.

Elf4 interacts with Irf8 (physical association; Elf4 dna). chromatin immunoprecipitation array, macrophage, ascites, PMID 21731497
Elf4 interacts with Prf1 (physical association; Prf1 dna). chromatin immunoprecipitation assays, T cell, PMID 12387738
Tmem173 interacts with Elf4 (physical association). coimmunoprecipitation, fibroblast, PMID 24185615